Gng13
Organism: Mus musculus
Protein name: Guanine nucleotide-binding protein G(I)/G(S)/G(O) subunit gamma-13

Receptors in cell-cell communication lists:
- Kcnj6 (G protein-activated inward rectifier potassium channel 2): listed by CellTalkDB; PMID 27074662